A compound

## Reactions
- ATP + L-Tryptophan + this compound <=> AMP + Diphosphate + L-Tryptophanyl-tRNA(Trp) (R03664, EC 6.1.1.2)

The compound described above: tRNA(Trp)
KEGG compound C01652

## Comment
- Generic compound in reaction hierarchy

## Cross-references
- PubChem: 4801
- ChEBI: 29181
